Complex: MON1-CCZ1 guanyl-nucleotide exchange factor complex
Organism: Drosophila melanogaster
Complex Portal accession: CPX-2331
Assembly: Heterotrimer

Guanyl-nucleotide exchange factor complex with a critical role in maintaining proper vacuole morphology in vacuole delivery pathways by regulating fusion of vesicles with the vacuole at the tethering/docking stage. The complex is activated by membrane-bound Rab5 (Q9V3I2) to facilitate nucleotide exchange of Rab7 (O76742) on membranes. Bulli appears to extend the ability of Mon1-Ccz1 to coordinate the Rab5 to Rab7 transition at endosomes potentially by may providing a docking platform for additional regulators of endosomal trafficking.

Properties: Bulli binds as a L-shaped extension at the periphery of the Mon1 and Ccz1 heterodimers, and does not impact the activity of the complex or the interactions with recruiter and substrate GTPases.

Gene Ontology: Mon1-Ccz1 complex (GO:0035658); late endosome to vacuole transport via multivesicular body sorting pathway (GO:0032511); guanyl-nucleotide exchange factor activity (GO:0005085)

Components:
- Mon1 (Vacuolar fusion protein MON1 homolog, UniProt Q9VR38), 1 copy
- Bulli (Regulator of MON1-CCZ1 complex, UniProt Q9VRX1), 1 copy
- Ccz1 (Vacuolar fusion protein CCZ1 homolog, UniProt Q9VZL5), 1 copy

EMDB maps: EMD-16457
Evidence: physical interaction evidence used in manual assertion (ECO:0000353); wwpdb:8c7g
References: PMID 23418349, PMID 37155863, PMID 32499409, PMID 37216550